Type: complex
Organism: Homo sapiens

Targets:
1. [this complex] up-regulates Cell_polarity (phenotype) (indirect). PMID 23397623

Regulator: Scribble_complex_DLG4-LLGL1_variant
Identifier: SIGNOR-C509
Members: DLG4, SCRIB, LLGL1